RPN4 regulon
Saccharomyces cerevisiae S288C, Gene Ontology annotations (SGD)

Regulator gene: S000002178, stress-regulated transcription factor RPN4

Activated targets (1):
- TMC1 (S000005578), Tmc1p: target of positive regulation of transcription by RNA polymerase II, mutant phenotype, PMID 27226598
